acsl4a (ZFIN:ZDB-GENE-040426-1565)
GO-CAM causal activity model. Organism: Danio rerio.

Annotated activities:
- acsl4a acts causally upstream of or within positive regulation of BMP signaling pathway [mutant phenotype: PMID 24332754]
- acsl4a acts causally upstream of or within dorsal/ventral pattern formation [mutant phenotype: PMID 24332754]
- acsl4a acts causally upstream of or within regulation of phosphatidylinositol 3-kinase/protein kinase B signal transduction [mutant phenotype: PMID 24332754]
- acsl4a acts causally upstream of or within regulation of p38MAPK cascade [mutant phenotype: PMID 24332754]